# hydroxycarboxylic acid receptor 1
KEGG ortholog K08401
Symbol: HCAR1, GPR81

Pathways:
- cAMP signaling pathway (map04024)

Functional classification:
- KEGG Orthology (KO) > Brite Hierarchies > Protein families: signaling and cellular processes > G protein-coupled receptors
- G protein-coupled receptors > Rhodopsin family > Others > Hydroxy-carboxylic acid

Genes in model organisms:
- Homo sapiens (human): HCAR1
- Mus musculus (house mouse): Hcar1
- Rattus norvegicus (rat): Hcar1

Cross-references:
- TC: 9.A.14.13.4

References:
- Liu C et al. Lactate inhibits lipolysis in fat cells through activation of an orphan G-protein-coupled receptor, GPR81. J Biol Chem 284:2811-22 (2009) doi:10.1074/jbc.M806409200
